MNXR187467: reaction in the MetaNetX namespace

Reaction: elemental sulfur (MNXM2820) + carbonothioic O,O-acid (MNXM736411) = sulfinylidenemethanethione (MNXM818667) + H2O (WATER)
Not balanced or not checked.
Compounds:
- elemental sulfur (MNXM2820; chebi:33403)
- carbonothioic O,O-acid (MNXM736411; chebi:36958), CH2O2S, charge 0, SMILES [H]OC(=S)O[H]
- sulfinylidenemethanethione (MNXM818667; metacycM:CPD-20499), COS2, charge 0, SMILES [O-][S+]=C=S
- H2O (WATER; mnx:WATER), H2O, charge 0, SMILES [H]O[H]

The same reaction in each source database:
- ModelSEED rxn47481: H2O + sulfinylidenemethanethione = H+ + monothiocarbonate + Elemental-Sulfur
